Kinetic measurements of one enzymatic reaction
Homo sapiens: ditrans,polycis-polyprenyl diphosphate synthase [(2E,6E)-farnesyl diphosphate specific] (EC 2.5.1.87), NUS1 (Q96E22), DHDDS (Q86SQ9). Source: A conserved C-terminal RXG motif in the NgBR subunit of cis-prenyltransferase is critical for prenyltransferase activity (PMID 28842490).
  - forward direction; cofactor Mg2+; rate law Michaelis-Menten; recombinant; 37 °C; concentration(Mg2+) 0.001 M, concentration(Isopentenyl diphosphate) 0.0001 M, Km(trans,trans-Farnesyl diphosphate) 6.8e-07 ± 1.4e-07 M, concentration(trans,trans-Farnesyl diphosphate) 1e-07 to 5e-05 M, kcat 0.58 ± 0.02 s^-1, concentration(unknown compound) 9e-09 to 2.5e-08 M
  - forward direction; cofactor Mg2+
  - forward direction; cofactor Mg2+; rate law Michaelis-Menten; recombinant; 37 °C; concentration(Isopentenyl diphosphate) 1e-07 to 0.0004 M, Km(Isopentenyl diphosphate) 1.11e-05 ± 1.3e-06 M, concentration(Mg2+) 0.001 M, concentration(trans,trans-Farnesyl diphosphate) 5e-05 M, kcat 0.58 ± 0.02 s^-1, concentration(unknown compound) 9e-09 to 2.5e-08 M
Lactobacillus plantarum: ditrans,polycis-undecaprenyl-diphosphate synthase [(2E,6E)-farnesyl-diphosphate specific] (EC 2.5.1.31), uppS (Q88VJ8). Source: Undecaprenyl pyrophosphate synthetase from Lactobacillus plantarum: a dimeric protein (PMID 6712246).
  - forward direction; cofactor Mg2+; pH 7.5, 35 °C; Km(Isopentenyl diphosphate) 1.92e-06 M, Km(trans,trans-Farnesyl diphosphate) 1.3e-07 M, concentration(trans,trans-Farnesyl diphosphate) 0 to 5e-05 M, concentration(Isopentenyl diphosphate) 0 to 8.7e-06 M, concentration(Mg2+) 0.0002 M
  - forward direction; inhibited by Phenylglyoxal; cofactor Mg2+
  - forward direction; inhibited by Dimethylglyoxal; cofactor Mg2+
  - forward direction; inhibited by Cyclohexanedione; cofactor Mg2+

Reaction: Isopentenyl diphosphate + trans,trans-Farnesyl diphosphate <-> Diphosphate + poly-cis-Polyprenyl diphosphate (SABIO-RK)
MetaNetX Reaction: MNXR144357